A drug

[Properties]
- Formula: C2524H3933N725O787S9
- Exact mass: 57279.7510
- Mol weight: 57314.23
- Type: Peptide
- Sequence: SDMEKPWKEG EEARAVLQGH ARAQAPQAVD KGPVAGDERM AVTVVLRRQR AGELAAHVER QAAIAPHARE HLKREAFAAS HGASLDDFAE LRRFADAHGL ALDRANVAAG TAVLSGPDDA INRAFGVELR HFDHPDGSYR SYLGEVTVPA SIAPMIEAVL GLDTRPVARR RFRMQRRAEG GFEARSQAAA PTAYTPLDVA QAYQFPEGLD GQGQCIAIIE LGGGYDEASL AQYFASLGVP APQVVSVSVD GASNQPTGDP EGPDGEVTLD IEVAGALAPG AKFAVYFAPD TTAGFLDAIT TAIHDPTLKP SVVSISWSMP EDSWTSAAIA AMNRAFLDAA ALGVTVLAAA GDQGSTSGEQ DGLYHVHFPA ASPYVLACGG TRLVASGGRI AQETVWNQGP DGGATGGGVS RIFPLPAWQE HANVPPSANP GASSGRGVPD LAGNADPQTG YEVVIDGEAT VTGGTSAVAP LFAALVARIN QKLGKAVGYL NPTLYQLPAD VFHDITEGNN DIANRAQIYQ AGPGWDPCTG LGSPIGVRLL QALLPSASQP QP

[Efficacy]
- Enzyme replacement (gliadin peptidase)

Name of this drug: Zamaglutenase (USAN/INN)
KEGG drug D12627

[Comment]
- Treatment of celiac disease

[Cross-references]
- CAS: 2542082-32-4
- PubChem: 497621040
